RTF1: pathway-derived functional interactions
Reactome functional interaction network. Organism: Homo sapiens.

RTF1 is functionally linked, without direction, to [same complex, shared input] AFF4, CCNH, CCNK, CCNT1, CCNT2, CDK7, CDK9, CTDP1, EAF1, EAF2, ELL, ELOA, ELOA2, ELOB, ELOC, ERCC2, ERCC3, GTF2F1, GTF2F2, GTF2H1, GTF2H2, GTF2H3, GTF2H4, GTF2H5, H2BC1, H2BC11, H2BC12, H2BC13, H2BC14, H2BC15, H2BC17, H2BC3, H2BC4, H2BC5, H2BC9, IWS1, MLLT1, MLLT3, MNAT1, NELFA, NELFB, NELFCD, NELFE, POLR2A, POLR2B, POLR2C, POLR2D, POLR2E, POLR2F, POLR2G, POLR2H, POLR2I, POLR2J, POLR2K, POLR2L, RNF20, RNF40, RPS27A, SSRP1, SUPT16H, SUPT4H1, SUPT5H, SUPT6H, TCEA1, UBA52, UBB, UBC, UBE2A, UBE2B, WAC.
RTF1 is functionally linked, without direction, to [same complex] CDC73, CTR9, LEO1, PAF1, SKIC8.